# pyruvate carboxylase
EC 6.4.1.1
Class: Ligases > Forming carbon-carbon bonds > Ligases that form carbon-carbon bonds (only sub-subclass identified to date)
Systematic name: pyruvate:carbon-dioxide ligase (ADP-forming)
Also called: pyruvic carboxylase

[Reaction]
- ATP + pyruvate + HCO3- = ADP + phosphate + oxaloacetate

[Reactions in KEGG]
- ATP + Pyruvate + HCO3- <=> ADP + Orthophosphate + Oxaloacetate (R00344)

[Substrates]
- ATP; pyruvate; HCO3-

[Products]
- ADP; phosphate; oxaloacetate

[Pathways]
- Citrate cycle (TCA cycle) (map00020)
- Pyruvate metabolism (map00620)
- Carbon fixation pathways in prokaryotes (map00720)
- Metabolic pathways (map01100)
- Microbial metabolism in diverse environments (map01120)

[Comment]
- A biotinyl-protein containing manganese (animal tissues) or zinc (yeast). The animal enzyme requires acetyl-CoA.

[Orthologs]
- pyruvate carboxylase (PC, pyc, K01958): human PC; budding yeast PYC2, PYC1
- pyruvate carboxylase subunit A (pycA, K01959)
- pyruvate carboxylase subunit B (pycB, K01960)

[History]
- EC 6.4.1.1 created 1961

[References]
- McClure WR et al. Rat liver pyruvate carboxylase. I. Preparation, properties, and cation specificity. J Biol Chem 246:3569-78 (1971) PMID:5578910
- Scrutton MC et al. Pyruvate carboxylase from baker's yeast. The presence of bound zinc. J Biol Chem 245:6220-7 (1970) PMID:5484476
- SEUBERT W and REMBERGER U. [Purification and mechanism of action of pyruvate carboxylase from Pseudomonas citronellolis.] Biochem Z 334:401-14 (1961) PMID:13750403
- UTTER MF and KEECH DB. PYRUVATE CARBOXYLASE. I. NATURE OF THE REACTION. J Biol Chem 238:2603-8 (1963) PMID:14063279
